A mathematical model

Compartments: cytosol (size 1); vacuole (size 1); mitochondrion (size 1)

Species
- TG(18:0/18:1(11Z)/20:1(11Z)) cytosol [cytosol]: symbol TG_18_0_18_1_20_1_c; initial 1
- DG(18:0/18:1/0:0) cytosol [cytosol]: symbol DG_18_0_18_1_c; initial 0.5
- MG(0:0/18:1(11Z)/0:0) cytosol [cytosol]: symbol MG_0_0_18_1_c; initial 0.05
- MG(18:1(11Z)/0:0/0:0) cytosol [cytosol]: symbol MG_18_1_0_0_c; initial 0.05
- Glycerol cytosol [cytosol]: symbol glycerol_c; initial 0.2
- Glycerol-3-phosphate cytosol [cytosol]: symbol glycerol3p_c; initial 0
- Glycerone phosphate cytosol [cytosol]: symbol glyceronep_c; initial 0
- 11Z-Eicosenoic acid cytosol [cytosol]: symbol eicosenoic_c; initial 0.5
- Stearic acid cytosol [cytosol]: symbol stearic_c; initial 0.5
- cis-Vaccenic acid cytosol [cytosol]: symbol cis_vaccenic_c; initial 0.5
- electron-transfer quinol mitochondrion [mitochondrion]: symbol quinol_m; initial 1
- electron-transfer quinone mitochondrion [mitochondrion]: symbol quinone_m; initial 0
- ATP cytosol [cytosol]: symbol ATP_c; initial 2
- ADP cytosol [cytosol]: symbol ADP_c; initial 0.5
- H2O cytosol [cytosol]: symbol H2O_c; initial 55.5; fixed
- Hplus cytosol [cytosol]: symbol H_c; initial 1
- Unknown1 cytosol [cytosol]: symbol unknown1_c; initial 0
- Unknown2 cytosol [cytosol]: symbol unknown2_c; initial 0
- TG vacuole [vacuole]: symbol TG_18_0_18_1_20_1_v; initial 0
- Glycerol mitochondrion [mitochondrion]: symbol glycerol_m; initial 0
- SDP1 enzyme [cytosol]: symbol SDP1_protein; initial 0.01
- DSEL enzyme [cytosol]: symbol DSEL_protein; initial 0.01
- GLPK enzyme [cytosol]: symbol GLPK_protein; initial 0.01
- SDP6 enzyme [cytosol]: symbol SDP6_protein; initial 0.01

Reactions
1. TG hydrolysis by SDP1: TG(18:0/18:1(11Z)/20:1(11Z)) cytosol [cytosol] => DG(18:0/18:1/0:0) cytosol [cytosol] + 11Z-Eicosenoic acid cytosol [cytosol]
   modifiers: SDP1 enzyme [cytosol], Unknown1 cytosol [cytosol]
   rate = k_TG_hydrolysis * TG_18_0_18_1_20_1_c
   Inferred from diagram: TG hydrolysis to DG + 11Z-Eicosenoic; SDP1 shown as catalyst.
2. DG to MG: DG(18:0/18:1/0:0) cytosol [cytosol] => MG(0:0/18:1(11Z)/0:0) cytosol [cytosol] + Stearic acid cytosol [cytosol]
   modifier: DSEL enzyme [cytosol]
   rate = k_DG_to_MG * DG_18_0_18_1_c
   Inferred DG lipase activity producing MG and a free fatty acid; DSEL indicated in diagram.
3. MG to glycerol: MG(0:0/18:1(11Z)/0:0) cytosol [cytosol] => Glycerol cytosol [cytosol] + cis-Vaccenic acid cytosol [cytosol]
   modifier: SDP1 enzyme [cytosol]
   rate = k_MG_to_glycerol * MG_0_0_18_1_c
4. Glycerol phosphorylation by GLPK: Glycerol cytosol [cytosol] + ATP cytosol [cytosol] => Glycerol-3-phosphate cytosol [cytosol] + ADP cytosol [cytosol] + Hplus cytosol [cytosol]
   modifier: GLPK enzyme [cytosol]
   rate = k_gly_to_gly3p * glycerol_c
5. Glycerol-3P to glyceroneP by SDP6: Glycerol-3-phosphate cytosol [cytosol] => Glycerone phosphate cytosol [cytosol]
   modifier: SDP6 enzyme [cytosol]
   rate = k_gly3p_to_glyonep * glycerol3p_c
6. DG acylation to TG by DSEL: DG(18:0/18:1/0:0) cytosol [cytosol] + 11Z-Eicosenoic acid cytosol [cytosol] => TG(18:0/18:1(11Z)/20:1(11Z)) cytosol [cytosol]
   modifier: DSEL enzyme [cytosol]
   rate = k_DG_acylation * DG_18_0_18_1_c
7. Quinol oxidation: electron-transfer quinol mitochondrion [mitochondrion] => electron-transfer quinone mitochondrion [mitochondrion]
   rate = k_quinol_oxidation * quinol_m
8. Transport TG to vacuole: TG(18:0/18:1(11Z)/20:1(11Z)) cytosol [cytosol] => TG vacuole [vacuole]
   rate = k_transport_TG_vacuole * TG_18_0_18_1_20_1_c
9. Transport glycerol to mitochondrion: Glycerol cytosol [cytosol] => Glycerol mitochondrion [mitochondrion]
   rate = k_transport_glycerol_mito * glycerol_c

Parameters
k_TG_hydrolysis = 0.1; k_DG_to_MG = 0.05; k_MG_to_glycerol = 0.05; k_gly_to_gly3p = 0.2; k_gly3p_to_glyonep = 0.05; k_DG_acylation = 0.08; k_quinol_oxidation = 0.1; k_transport_TG_vacuole = 0.01; k_transport_glycerol_mito = 0.01

This is Diacylglycerol and Triacylglycerol Biosynthesis (inferred) (SBML model, repository BIOIN401/Project14-T2PW).



This SBML Level 3 Version 1 model was generated from the provided lipid metabolism drawing. Reaction directions, stoichiometries, and kinetic rate constants are inferred and serve as placeholders. Enzymes are included as modifier species. Replace kinetics and parameter values with experimental data as required.